Cell cycle arrest and apoptosis of hepatocytes
ER stress regulating protein phosphatase 2A-B56γ, targeted by hepatitis B virus X protein, induces cell cycle arrest and apoptosis of hepatocytes. Chengyong He, et al. Cell Death Dis. 2018 Jul;9(7):762. PMC6037732, F8

Among chronic hepatitis B (CHB) patients, livers from HBV-infected primary human hepatocytes (PHHs) in human-liver-chimeric (HLC) mice, HBx-transgenic (Tg) mice, and HBx-expressing hepatic cells, B56γ is induced by HBx through ER stress CREBH signaling and AP-1 transcription regulation. Upregulation of B56γ is proved to promote cell cycle arrest and apoptosis through dephosphorylating p-Thr55-p53 and its downstream p21 pathway in hepatocytes

Possible Homo sapiens genes, matched automatically to the figure's text: CCND1, CCNE1, PPP2R5C, MICE
